Relations of Homo sapiens PPIAL4F in Comparative Toxicogenomics Database, through Pathway Commons

PPIAL4F is affected by caffeine [PMID 31195006].